Hypothetical points where cyclosporine acts on sleep disturbance-related cytokines in atopic dermatitis
Cyclosporine Improves Sleep Quality in Patients with Atopic Dermatitis. Ken-ichi Yasuda, et al. Dermatol Ther (Heidelb). 2020 Dec;10(6):1359-1369. PMC7649172, F3

Hypothetical points where cyclosporine acts on sleep disturbance-related cytokines in atopic dermatitis. Hypothetical signaling pathway in sleep disturbance due to atopic eczema, and points where cyclosporine acts on the pathway are shown. CsA cyclosporine, TNFα tumor necrosis factor-α
